Curated chemical-gene interactions, Comparative Toxicogenomics Database
Organism: Homo sapiens

Interactions in context:
- [CYP3A4 protein results in increased hydroxylation of Lithocholic Acid] which results in increased abundance of the compound (PMID 36473578)
- [CYP3A4 protein results in increased metabolism of Lithocholic Acid] which results in increased abundance of the compound (PMID 19487251)
- UGT2B4 protein results in increased glucuronidation of the compound (PMID 1909626)
- UGT2B7 protein affects the metabolism of the compound (PMID 21415305)
- UGT2B7 protein alternative form results in increased glucuronidation of the compound (PMID 8423545)
- UGT2B7 protein results in increased glucuronidation of the compound (PMID 12527334, 8517101)
- UGT2B7 protein results in increased glycosylation of the compound (PMID 12527334)
- [Uridine Diphosphate Glucuronic Acid co-treated with UGT2B7 protein] results in increased metabolism of the compound (PMID 36473578)

Compound: hyodeoxycholic acid (MeSH C010471)
